MNXR195376: undecaprenyl-diphosphate synthase

Reaction: diphosphate (MNXM11) + di-trans,octa-cis-undecaprenyl diphosphate (MNXM1364683) = all-trans-decaprenyl diphosphate (MNXM1371339) + isopentenyl diphosphate (MNXM83)
Mass and charge balanced.

The same reaction in each source database:
- ModelSEED rxn30322 (undecaprenyl-diphosphate synthase; UDPDPS): Isopentenyldiphosphate + all-trans-Decaprenyl diphosphate = PPi + H+ + Bactoprenyl diphosphate
